Protein: CDK1 (cyclin dependent kinase 1)
Species: Homo sapiens
Database: PhosphoSitePlus regulatory sites
Protein type: Cell cycle regulation; EC 2.7.11.22; EC 2.7.11.23; KINASE; Kinase, protein; Motility/polarity/chemotaxis; Protein kinase, CMGC; Protein kinase, Ser/Thr (non-receptor)
UniProt: P06493

Modified sites with a known effect (6):
- Y4 phosphorylation: ____MEDyTKIEKIG | domain Pkinase | function: protein degradation; ubiquitination | process: cell cycle regulation | PMID 20395957
- T14 phosphorylation: IEKIGEGtYGVVYKG | domain Pkinase | function: intracellular localization; enzymatic activity, inhibited; phosphorylation | process: cell cycle regulation; carcinogenesis, induced; cell growth, induced; transcription, induced | PMID 10504341; 11782384; 12912980; 1532335; 20360007; 21602434; 21900495; 34370741; 35444283; 35738066; 36163549; 8441405; 9268380
- Y15 phosphorylation: EKIGEGTyGVVYKGR | domain Pkinase | function: molecular association, regulation; intracellular localization; enzymatic activity, inhibited; activity, inhibited; phosphorylation; enzymatic activity, altered | process: cell cycle regulation; carcinogenesis, induced; carcinogenesis, inhibited; cell growth, inhibited; transcription, induced; cell growth, induced; apoptosis, inhibited; cytoskeletal reorganization | protein binding: PKM iso2 (induced); CDC25C (disrupted) | PMID 10504341; 10770932; 11782384; 12049736; 12912980; 14767478; 14987992; 15141014; 1532335; 15735676; 15975956; 17976513; 1850698; 19111665; 19276355; 19917613; 19933706; 20347419; 20360007; 21389100; 21602434; 21900495; 22850745; 24240236; 24391510; 24798733; 24910099; 25744022; 25849598; 30626720; 33020398; 33227065; 33796458; 33971703; 34168048; 34370741; 34570813; 34676045; 34773074; 34799355; 35056723; 35081344; 35348191; 35392228; 35738066; 36163549; 36967563; 37724648; 38378890; 8441405; 9268380
- K33 acetylation: TGQVVAMkKIRLESE | domain Pkinase | function: enzymatic activity, inhibited; phosphorylation | process: cell cycle regulation; transcription, inhibited | protein binding: CCNB1 (disrupted) | note: inhibits STAT3 phosphorylation; blocks cell-cycle progression in S. pombe | PMID 30974121; 37743465
- S39 phosphorylation: MKKIRLEsEEEGVPS | domain Pkinase | process: cell cycle regulation; DNA repair, induced | PMID 15788687; 36189922
- T161 phosphorylation: GIPIRVYtHEVVTLW | domain Pkinase | function: molecular association, regulation; intracellular localization; enzymatic activity, induced | process: cell cycle regulation; carcinogenesis, induced; apoptosis, induced; cell growth, induced; cell growth, altered | protein binding: CCNB1 (induced); CCNA2 (induced) | PMID 12663041; 1532335; 1833185; 21900495; 25849598; 31429764; 33574676; 34064109; 34370741; 35392228; 36163549; 36967563; 37620336; 8441405
